MalR5 regulon
Bifidobacterium angulatum DSM 20098, RegPrecise 3

Biological process: Maltose utilization; Maltodextrin utilization
Effector: Maltose
Regulator family: LacI
Regulator locus tag: BIFANG_00866
Regulog: MalR5 - Bifidobacteriaceae
Regulator type: Transcription factor
Regulation mode: repressor
Size: 2 genes in 2 operons
Method: comparative genomics reconstruction; positions are relative to the first gene's start codon

Regulated operons:
Operon malR5
  Site: ATGATAGCGCTTACAT at -95 (score 5)
  malR5 (BIFANG_00866): Transcriptional regulator of maltose/maltodextrin utilization, LacI family
Operon malL
  Site: ATGTAAGCGCTATCAT at -159 (score 5)
  malL (BIFANG_00865): Alpha-glucosidase (EC 3.2.1.20)
